The NPPDP-binding Protein, LSM12 (LSM12) Family (TC 8.A.243)
============================================================

Transporter Classification Database family. Class 8: Accessory Factors Involved in Transport; subclass 8.A: Auxiliary transport proteins.

8.a.243. The NPPDP-binding Protein, LSM12 (LSM12) Family The nicotinic acid-adenine dinucleotide phosphate (NAADP) binding proteins, JPT2 (TC family 8.A.242) and/or LSM12 (this family), is/are required for NAADP-evoked intracellular calcium release (Gunaratne et al. 2021). These proteins confer NAADP-sensitivity to the two pore channel (TPCs) complex and enable NAADP to activate Ca2+ release from the endoplasmic reticulum through ryanodine receptors (Roggenkamp et al. 2021). They are also involved in the endolysosomal trafficking of human coronavirus SARS-CoV-2. NAADP evokes Ca2+ release from endosomes and lysosomes by activating two-pore channels (TPCs) in these organelles. Rather than directly binding to TPCs, NAADP associates with proteins that indirectly confer NAADP sensitivity to the TPC complex. Gunaratne et al. 2023 investigated whether and how the NAADP-binding proteins Jupiter microtubule-associated homolog 2 (JPT2) (TC family 8.A.242) and like-Sm protein 12 (LSM12) (this family) contributed to NAADP-TPC-Ca2+ signaling in human cells. Biochemical and functional analyses revealed that recombinant JPT2 and LSM12 proteins both bound to NAADP with high affinity and that endogenous JPT2 and LSM12 independently associated with TPC1 and TPC2. On the basis of knockout and rescue analyses, both NAADP-binding proteins were required to support NAADP-evoked Ca2+ signaling and contributed to endolysosomal trafficking of pseudotyped coronavirus particles. These data revealed that the NAADP-binding proteins, JPT2 and LSM12, convergently regulate NAADP-evoked Ca2+ release and function through TPCs (Gunaratne et al. 2023).